Enzyme: Transferred to 3.4.13.18
EC 3.4.13.1
Class: Hydrolases > Acting on peptide bonds (peptidases) > Dipeptidases

## Comment
Transferred entry: glycyl-glycine dipeptidase. Now EC 3.4.13.18, cytosol nonspecific dipeptidase

## History
EC 3.4.13.1 created 1972, deleted 1978 [transferred to EC 3.4.13.11, deleted 1992]
